Pathway: xylan degradation
Organism: Arabidopsis thaliana (Mouse-ear cress)

Class: Glycan degradation

Member: Endo-1,4-beta-xylanase 5-like, gene At4g33820, UniProt Q84WT5, EC 3.2.1.8
  Endohydrolysis of (1->4)-beta-D-xylosidic linkages in xylans.
  Evidence for the pathway: by sequence model
Member: Endo-1,4-beta-xylanase 1, gene XYN1 (At1g58370), UniProt A0A1P8AWH8, EC 3.2.1.8
  Endohydrolysis of (1->4)-beta-D-xylosidic linkages in xylans. PMID:12154138
  Location: Secreted, cell wall
  Evidence for the pathway: experimental (PMID:12154138)
Member: Endo-1,4-beta-xylanase 2, gene XYN2 (At1g10050), UniProt O80596, EC 3.2.1.8
  Endohydrolysis of (1->4)-beta-D-xylosidic linkages in xylans.
  Function: Binds to and hydrolyzes insoluble and soluble xylan substrates.
  Evidence for the pathway: by sequence model
Member: Endo-1,4-beta-xylanase 3, gene XYN3 (At4g08160), UniProt F4JG10, EC 3.2.1.8
  Endohydrolysis of (1->4)-beta-D-xylosidic linkages in xylans.
  Evidence for the pathway: by sequence model
Member: Endo-1,4-beta-xylanase 4, gene XYN4 (At2g14690), UniProt Q680B7, EC 3.2.1.8
  Endohydrolysis of (1->4)-beta-D-xylosidic linkages in xylans.
  Evidence for the pathway: by sequence model
Member: Endo-1,4-beta-xylanase 5, gene XYN5 (At4g33810), UniProt A0A1P8B8F8, EC 3.2.1.8
  Endohydrolysis of (1->4)-beta-D-xylosidic linkages in xylans.
  Evidence for the pathway: by sequence model
